Reaction: 2 Fe(II)-[cytochrome b5] (MNXM1090125) + a 1-acyl-2-(9Z)-octadecenoyl-sn-glycero-3-phosphocholine (MNXM732551) + O2 (MNXM735438) = 2 Fe(III)-[cytochrome b5] (MNXM1090126) + a 1-acyl-2-[(R)-12-hydroxyoleoyl]-sn-glycero-3-phosphocholine (MNXM3778) + H2O (WATER)
Not balanced or not checked.

The same reaction in each source database:
- Rhea: a 1-acyl-2-(9Z)-octadecenoyl-sn-glycero-3-phosphocholine + 2 Fe(II)-[cytochrome b5] + O2 + 2 H(+) = a 1-acyl-2-[(R)-12-hydroxyoleoyl]-sn-glycero-3-phosphocholine + 2 Fe(III)-[cytochrome b5] + H2O

Names: phosphatidylcholine 12-monooxygenase
EC numbers: 1.14.18.4 (phosphatidylcholine 12-monooxygenase)
Source identifiers: Rhea 46360
MetaNetX MNXR168857
